Photochemical pathway for relaxation of aqueous Trp following excitation at 289–263 nm
Dynamic Equilibrium
between the Fluorescent State
of Tryptophan and Its Cation-Electron Ion Pair Governs Triplet State
Population. Rhea Kumar, et al. J Am Chem Soc. 2025 Aug 21;147(35). PMC12412166, F10

Photochemical pathway for relaxation of aqueous Trp following excitation at 289–263 nm. Experimental time constants are listed together with the spectral features from which they were obtained in TA and TRIR spectroscopy measurements; those in parentheses were determined from TRIR measurements in D2O rather than H2O
